Organism: Desulforudis audaxviator (strain MP104C)

Sub-pathway: AMP from ADP
Step 1 of 1: Adenylate kinase, gene adk (Daud_1111), UniProt B1I3R5, EC 2.7.4.3
  AMP + ATP = 2 ADP [RHEA:12973]
  Location: Cytoplasm
  Evidence for the pathway: by sequence model

Pathway: AMP biosynthesis via salvage pathway (purine metabolism) in Desulforudis audaxviator (strain MP104C).
